Relations of Homo sapiens CDC25A in PhosphoSitePlus, through Pathway Commons

CDC25A has its phosphorylation controlled by CDK1 [PMID 12411508, 17172433, 17172867, 19413330, 21712546, 21983960 and 5 more]; CDK2 [PMID 27580187, 34363019]; CDK4 [PMID 28192398]; CHEK1 [PMID 11298456, 12110582, 12399544, 12676583, 12759351, 14559997 and 20 more]; CHEK2 [PMID 9836640, 11298456, 12399544, 12676583, 12759351, 14559997 and 6 more]; CSNK1A1 [PMID 14603323, 14681206, 14752276, 15798217, 19734889, 20348946]; DYRK2 [PMID 12411508, 14603323, 15798217, 17172433, 17172867, 19734889 and 11 more]; GSK3B [PMID 12110582, 12759351, 14681206, 14752276, 15798217, 18167338 and 6 more]; NEK11 [PMID 14603323, 14681206, 14752276, 15798217, 19734889, 20348946 and 3 more]; PLK3 [PMID 18167338, 20348946]; RPS6KA1 [PMID 12676583, 21983960, 23708659, 24719451]; SRC [PMID 27485204].